Dodecyl sulfate: biotransformation pathway (enviPath, EAWAG-BBD)

In nature, dodecyl sulfate commonly exists as sodium dodecyl sulfate (SDS), which is the component of a variety of synthetic surfactants. The persistent presence of SDS in domestic and industrial effluents have prompted manufacturers` attention on its biodegradation. Much research has shown that Pseudomonads have the capacity to degrade sulfate esters of long-chain primary alcohols. The biodegradation of dodecyl sulfate biodegradation is initiated with the liberation of inorganic sulfate by alkyl sulfatase, then the liberated alcohol is oxidized to lauric acid by an alcohol dehydrogenase through the alk pathway. The genetics and enzymology of the alk pathway have been investigated in detail. The alk genes are in two operons, alkBFGHJKL and alkST, which encode the proteins necessary for the degradation of five to twelve-carbon linear alkanes. At last, lauric acid is further degraded via beta-oxidation ([http://www.ncbi.nlm.nih.gov/pubmed/1587481|Davis et al., 1992]; [http://www.ncbi.nlm.nih.gov/pubmed/1453953|van Beilen et al., 1992]).